A lipid-related gene of Danio rerio (LIPID MAPS Proteome Database).

Similarity: Belongs to the nuclear hormone receptor family.
Similarity: Contains nuclear receptor DNA-binding domain.
GO function: ligand-activated sequence-specific DNA binding RNA polymerase II transcription factor activity (IEA); sequence-specific DNA binding (IEA); steroid hormone receptor activity (IEA); zinc ion binding (IEA)
GO component: nucleus (IEA)
Domains: Nuclear hormone receptor, ligand-binding; Nuclear hormone receptor, ligand-binding, core; Peroxisome proliferator-activated receptor; Steroid hormone receptor; Zinc finger, NHR/GATA-type; Zinc finger, nuclear hormone receptor-type

Name of this entry: ppardb, peroxisome proliferator-activated receptor delta b (Danio rerio).